Candidate Homo sapiens genes, from OCR of the figure and alias matching: SRC, PIK3CA, PIK3CG, PIK3R3, PIK3R4, PIK3CB, PIK3CD, PIK3R5, PIK3R6, ICAM2, ICAM3, ICAM1, ICAM4, ICAM5, AKT2, AKT3, AKT1, NFKBIA

Caption: The mechanism of hyperglycemia-induced cell adhesion. The effect of hyperglycemia-induced Cx43 on cell adhesion is related to the modulation of PI3K/AKT/NF-κB signaling pathway activity and the regulation of its downstream ICAM-1 and VCAM-1 protein expression. Cx43, Connexin43; ICAM-1, intercellular cell adhesion molecule-1; VCAM-1, vascular cell adhesion protein 1.
Paper: Hyperglycemia aggravates monocyte-endothelial adhesion in human umbilical vein endothelial cells from women with gestational diabetes mellitus by inducing Cx43 overexpression. Qian Zhang, et al. Ann Transl Med. 2021 Feb;9(3):234. PMC7940931, F7
Pathway figure: Mechanism of hyperglycemia-induced cell adhesion
